Reaction: L-Methionine + Glyoxylate <-> Glycine + 4-Methylthio-2-oxobutanoate (SABIO-RK)
KEGG Reaction: R00652
MetaNetX Reaction: MNXR106627
Rhea Reaction: 22884
MetaCyc Reaction: METHIONINE--GLYOXYLATE-TRANSAMINASE-RXN

Homo sapiens: 2-aminoadipate transaminase (EC 2.6.1.39), AADAT (Q8N5Z0). Source: Substrate specificity and structure of human aminoadipate aminotransferase/kynurenine aminotransferase II (PMID 18620547).
  Glyoxylate + L-Methionine => 4-Methylthio-2-oxobutanoate + Glycine; cofactor Pyridoxal phosphate; rate law Michaelis-Menten; recombinant; pH 7.4, 37 °C; concentration(unknown compound) 0.04 mg/ml, concentration(L-Methionine) 0.00047 to 0.03 M, Km(L-Methionine) 0.0017 ± 0.0005 M, concentration(Pyridoxal phosphate) 4e-05 M, concentration(Glyoxylate) 0.03 M, kcat/Km(L-Methionine) 2063 M^-1 s^-1, kcat 3.44 ± 0.2833 s^-1